Protein: Kcne1 (potassium voltage-gated channel subfamily E regulatory subunit 1)
Species: Rattus norvegicus
Database: PhosphoSitePlus regulatory sites
Protein type: Channel, potassium; Membrane protein, integral
UniProt: P15383

Modified sites with a known effect (1):
- S103 phosphorylation: FQARVLEsFRACYVI | domain ISK_Channel | function: activity, inhibited | PMID 1553557
